Organism: Streptococcus pyogenes serotype M12 (strain MGAS9429)

Sub-pathway: 5-amino-1-(5-phospho-D-ribosyl)imidazole from N(2)-formyl-N(1)-(5-phospho-D-ribosyl)glycinamide
Step 2 of 2: Phosphoribosylformylglycinamidine cyclo-ligase, gene purM (MGAS9429_Spy0025), UniProt Q1JP36, EC 6.3.3.1
  2-formamido-N(1)-(5-O-phospho-beta-D-ribosyl)acetamidine + ATP = 5-amino-1-(5-phospho-beta-D-ribosyl)imidazole + ADP + phosphate + H(+) [RHEA:23032]
  Location: Cytoplasm
  Evidence for the pathway: by sequence model

Sub-pathway: 5-formamido-1-(5-phospho-D-ribosyl)imidazole-4-carboxamide from 5-amino-1-(5-phospho-D-ribosyl)imidazole-4-carboxamide (10-formyl THF route)
Step 1 of 1: Bifunctional purine biosynthesis protein PurH, gene purH (MGAS9429_Spy0027), UniProt Q1JP34, EC 2.1.2.3, 3.5.4.10
  (6R)-10-formyltetrahydrofolate + 5-amino-1-(5-phospho-beta-D-ribosyl)imidazole-4-carboxamide = 5-formamido-1-(5-phospho-D-ribosyl)imidazole-4-carboxamide + (6S)-5,6,7,8-tetrahydrofolate [RHEA:22192]
  IMP + H2O = 5-formamido-1-(5-phospho-D-ribosyl)imidazole-4-carboxamide [RHEA:18445]
  Evidence for the pathway: by sequence model

Sub-pathway: IMP from 5-formamido-1-(5-phospho-D-ribosyl)imidazole-4-carboxamide
Step 1 of 1: Bifunctional purine biosynthesis protein PurH, gene purH (MGAS9429_Spy0027), UniProt Q1JP34, EC 2.1.2.3, 3.5.4.10
  (6R)-10-formyltetrahydrofolate + 5-amino-1-(5-phospho-beta-D-ribosyl)imidazole-4-carboxamide = 5-formamido-1-(5-phospho-D-ribosyl)imidazole-4-carboxamide + (6S)-5,6,7,8-tetrahydrofolate [RHEA:22192]
  IMP + H2O = 5-formamido-1-(5-phospho-D-ribosyl)imidazole-4-carboxamide [RHEA:18445]
  Evidence for the pathway: by sequence model

Pathway: IMP biosynthesis via de novo pathway (purine metabolism) in Streptococcus pyogenes serotype M12 (strain MGAS9429).
